Pathway: phospholipid metabolism
Organism: Phenylobacterium zucineum (strain HLK1)

Class: Lipid metabolism

Member: Phosphate acyltransferase, gene plsX (PHZ_c1660), UniProt B4RB20, EC 2.3.1.274
  a fatty acyl-[ACP] + phosphate = an acyl phosphate + holo-[ACP] [RHEA:42292]
  Location: Cytoplasm
  Function: Catalyzes the reversible formation of acyl-phosphate (acyl-PO(4)) from acyl-[acyl-carrier-protein] (acyl-ACP). This enzyme utilizes acyl-ACP as fatty acyl donor, but not acyl-CoA.
  Evidence for the pathway: by sequence model
